MNXR145463: LPPG:Fo 2-phospho-L-lactate transferase

Reaction: GMP (MNXM1101285) + coenzyme ferredoxin 420-0 (MNXM732857) = 7,8-didemethyl-8-hydroxy-5-deazariboflavin (MNXM1364187) + (2S)-lactyl-2-diphospho-5'-guanosine (MNXM2126)
Not balanced or not checked.
Compounds:
- GMP (MNXM1101285; chebi:58115), C10H12N5O8P, charge -2, SMILES NC1=NC2=C(N=CN2[C@@H]2O[C@H](COP(=O)([O-])[O-])[C@@H](O)[C@H]2O)C(=O)N1
- coenzyme ferredoxin 420-0 (MNXM732857; seedM:cpd15864)
- 7,8-didemethyl-8-hydroxy-5-deazariboflavin (MNXM1364187; chebi:43034), C16H17N3O7, charge 0, SMILES O=C1N=C2C(=CC3=CC=C(O)C=C3N2C[C@H](O)[C@H](O)[C@H](O)CO)C(=O)N1
- (2S)-lactyl-2-diphospho-5'-guanosine (MNXM2126; chebi:59435), C13H16N5O13P2, charge -3, SMILES C[C@H](OP(=O)([O-])OP(=O)([O-])OC[C@H]1O[C@@H](N2C=NC3=C2N=C(N)NC3=O)[C@H](O)[C@@H]1O)C(=O)[O-]

The same reaction in each source database:
- ModelSEED rxn10566 (LPPG:Fo 2-phospho-L-lactate transferase; LPFPLT): 7,8-didemethyl-8-hydroxy-5-deazariboflavin + lactyl-(2)-diphospho-(5')-guanosine = GMP + coenzyme ferredoxin 420-0
